Caption: The schematic diagram on how P311 enhances the wound healing capabilities of MSCs via the up-regulation VEGF expression mediated by mTOR signalling pathway. (A) P311-mediated anti-inflammatory effects attenuate the inflammatory status of wound tissues for wound healing. (B) Neo-vascularization of new blood vessels by the release of VEGF from MSCs with increased P311 levels that enhances their pro-angiogenesis function to accelerate skin wound healing. (C) Increased collagen deposition and elevated production of hydroxyproline by MSCs with increased P311 levels. (D) Increased P311 levels in MSC activates the mTOR signalling pathway, which in turn up-regulate the expression of VEGF, leading to their release from the MSCs to aid in enhanced wound healing process by MSCs. Collective functions of these processes mediated by P311 enhanced MSCs contributes to the overall quality of wound healing. Created with BioRender.com.
Paper: P311 Facilitates the Angiogenesis and Wound Healing Function of MSCs by Increasing VEGF Production. Zhihui Liu, et al. Front Immunol. 2022;13:821932. PMC8831272, F7
Pathway figure: P311 Facilitates the Angiogenesis and Wound Healing Function of MSCs by Increasing VEGF Production
